One subsystem of Chang2011_MetabolicNetworkReconstruction_ChlamydomonasReinhardtii (BioModels MODEL1106200000), a genome-scale metabolic model of Chlamydomonas reinhardtii: 9 reactions and 12 genes.

1. 3-sulfinopyruvate hydrolase (spontaneous), chloroplast, EC 3.13.1
   3-Sulfinopyruvate + H2O -> HSO3- + Pyruvate  (chloroplast)

2. 3-sulfinopyruvate hydrolase (spontaneous), mitochondria, EC 3.13.1
   3-Sulfinopyruvate + H2O -> HSO3- + Pyruvate  (mitochondria)

3. O3-Acetyl-L-serine acetate-lyase (adding hydrogen sulfide), cytosol, EC 2.5.1.47
   O-Acetyl-L-serine + Thiosulfate -> Acetate + H+ + S-Sulfo-L-cysteine  (cytosol)
   Genes: CRv4_Au5.s16.g6345.t1 or CRv4_Au5.s16.g6764.t1 or CRv4_Au5.s16.g6764.t2 or CRv4_Au5.s3.g10608.t1 or CRv4_Au5.s8.g14815.t1 or CRv4_Au5.s60.g12367.t1

4. O3-Acetyl-L-serine acetate-lyase (adding hydrogen sulfide), chloroplast, EC 2.5.1.47
   O-Acetyl-L-serine + Thiosulfate -> Acetate + H+ + S-Sulfo-L-cysteine  (chloroplast)
   Genes: CRv4_Au5.s16.g6764.t1 or CRv4_Au5.s16.g6764.t2 or CRv4_Au5.s3.g10608.t1 or CRv4_Au5.s60.g12367.t1

5. O3-Acetyl-L-serine acetate-lyase (adding hydrogen sulfide), mitochondria, EC 2.5.1.47
   O-Acetyl-L-serine + Thiosulfate -> Acetate + H+ + S-Sulfo-L-cysteine  (mitochondria)
   Genes: CRv4_Au5.s16.g6764.t1 or CRv4_Au5.s16.g6764.t2 or CRv4_Au5.s3.g10608.t1 or CRv4_Au5.s8.g14815.t1

6. L-Cysteine:2-oxoglutarate aminotransferase, EC 2.6.1.1, 2.6.1.3
   2-Oxoglutarate + L-Cysteine <-> L-Glutamate + Mercaptopyruvate  (mitochondria)
   Genes: CRv4_Au5.s2.g8757.t1 or CRv4_Au5.s2.g9246.t1 or CRv4_Au5.s6.g12556.t1

7. O-Succinyl-L-homoserine succinate-lyase (adding cysteine), EC 2.5.1.48
   L-Cysteine + O-Succinyl-L-homoserine -> L-Cystathionine + H+ + Succinate  (chloroplast)
   Genes: CRv4_Au5.s60.g12367.t1

8. O-succinyl-L-homoserine succinate-lyase (adding hydrogen sulfide), EC 2.5.1.-, 2.5.1.48
   Hydrogen sulfide + O-Succinyl-L-homoserine -> L-Homocysteine + Succinate  (chloroplast)
   Genes: CRv4_Au5.s60.g12367.t1 or CRv4_Au5.s6.g12661.t1 or CRv4_Au5.s6.g12662.t1 or CRv4_Au5.s6.g12663.t1

9. O-Succinyl-L-homoserine succinate-lyase (deaminating;2-oxobutanoate-forming), EC 2.5.1.48, 4.2.99.9, 4.3.1
   H2O + O-Succinyl-L-homoserine -> 2-Oxobutanoate + H+ + Ammonium + Succinate  (chloroplast)
   Genes: CRv4_Au5.s60.g12367.t1

Genes: CRv4_Au5.s16.g6345.t1, CRv4_Au5.s16.g6764.t1, CRv4_Au5.s16.g6764.t2, CRv4_Au5.s3.g10608.t1, CRv4_Au5.s8.g14815.t1, CRv4_Au5.s60.g12367.t1, CRv4_Au5.s2.g8757.t1, CRv4_Au5.s2.g9246.t1, CRv4_Au5.s6.g12556.t1, CRv4_Au5.s6.g12661.t1, CRv4_Au5.s6.g12662.t1, CRv4_Au5.s6.g12663.t1

Subsystem: Cysteine and methionine metabolism